EC 3.9.1.2: protein arginine phosphatase (BRENDA)

Elsholz, A.K.; Turgay, K.; Michalik, S.; Hessling, B.; Gronau, K.; Oertel, D.; Mader, U., Bernhardt, J., Becher, D., Hecker, M. and Gerth, U. Global impact of protein arginine phosphorylation on the physiology of Bacillus subtilis (2012), Proc. Natl. Acad. Sci. USA, 109, 7451-7456.
Organisms: Bacillus subtilis
Function: physiological function (an enzyme deletion strain accumulates arginine phosphorylated proteins and allows for identification of 121 phosphorylation sites for 87 proteins. Protein arginine phosphorylation has a functional role and is involved in the regulation of many critical cellular processes, such as protein degradation, motility, competence, and stringent and stress responses)
Names used: YwlE

Fuhrmann, J.; Subramanian, V.; Thompson, P.R. Targeting the arginine phosphatase YwlE with a catalytic redox-based inhibitor (2013), ACS Chem. Biol., 8, 2024-2032.
Organisms: Geobacillus stearothermophilus
Protein: ywle (S0F332)
Substrates and products: 4-nitrophenyl phosphate + H2O -> 4-nitrophenol + phosphate
Inhibitors (-): N-{(2S)-1-amino-5-[(2-imino-2,5-dihydro-1,3-selenazol-4-yl)amino]-1-oxopentan-2-yl}benzamide (irreversible inhibition, kinact/KI is 310 per M and min, by inducing disulfide bond formation between the two active site cysteine residues)
KM: 100 mM for 4-nitrophenyl phosphate (wild-type, pH 7.6, 25°C); 115 mM for 4-nitrophenyl phosphate (mutant C14S, pH 7.6, 25°C)
kcat: 0.19 s-1 for 4-nitrophenyl phosphate (mutant C14S, pH 7.6, 25°C); 1.12 s-1 for 4-nitrophenyl phosphate (wild-type, pH 7.6, 25°C)
kcat/KM: 0.00169 mM-1 s-1 for 4-nitrophenyl phosphate (mutant C14S, pH 7.6, 25°C); 0.011 mM-1 s-1 for 4-nitrophenyl phosphate (wild-type, pH 7.6, 25°C)
Variants: C14S (mutation of auxiliary cysteine residue present in the active site, significant resuction in kcat value); C9S (mutation of active site cysteine, complete loss of activity)
Cloning: expression in Escherichia coli
Names used: YwlE

Fuhrmann, J.; Mierzwa, B.; Trentini, D.B.; Spiess, S.; Lehner, A.; Charpentier, E.; Clausen, T. Structural basis for recognizing phosphoarginine and evolving residue-specific protein phosphatases in gram-positive bacteria (2013), Cell Rep., 3, 1832-1839.
Organisms: Geobacillus stearothermophilus
Protein: ywle (S0F332)
Substrates and products: KpRGGGGYIKIIKV + H2O -> KRGGGGYIKIIKV + phosphate (hydrolysis of the phosphoramidate bond of phospho-arginine residues in peptides)
Variants: C7S (structure in complex with phosphate shows the formation of a covalent phospho-Ser7 adduct indicating that the crystallized mutant mimics the phospho-enzyme intermediate of the dephosphorylation reaction); D118A (complete loss of activity); F120A (60fold reduction of specific activity); T11I (18fold reduction of specific activity with phospho-arginine substrates, marked increasing in the activity toward phospho-tyrosine substrates); T11V (18fold reduction of specific activity with phospho-arginine substrates, marked increasing in the activity toward phospho-tyrosine substrates)
Crystal structure: in complex with phosphate.The phosphate-binding site is formed by the side chain of Arg13, the backbone amides of the phosphate-loop and the positive end of the macrodipole of helix H1, which together generate a highly positively charged pocket at the bottom of the substrate-binding cleft. The substrate-mimicking Arg149 is sandwiched between Thr11, Asp118, and Phe120 with its guanidinium group hydrogen bonding to Asp118. Structure of mutant C7S in complex with phosphate shows the formation of a covalent phospho-Ser7 adduct indicating that the crystallized mutant mimics the phospho-enzyme intermediate of the dephosphorylation reaction

Kumon, A.; Kodama, H.; Kondo, M.; Yokol, F.; Hiraishi, H. Nomega-phosphoarginine phosphatase (17 kDa) and alkaline phosphatase as protein arginine phosphatases (1996), J. Biochem., 119, 719-724.
Organisms: Rattus norvegicus
Substrates and products: (N-omega-phospho Arg)n + H2O -> (Arg)n + n phosphate; (Nomega-phospho-Arg-Gly-Glu)6 + H2O -> (Arg-Gly-Glu)6 + 6 phosphate; (Nomega-phospho-Arg-Gly-Phe)6 + H2O -> (Arg-Gly-Phe)6 + 6 phosphate; enzyme releases phosphate from Nomega-phosphoarginine residues of phosphopeptides; phospho-L-arginine + H2O -> L-arginine + phosphate; [culpeine]-Nomega-phospho-L-arginine + H2O -> [culpeine]-L-arginine + phosphate; [histone VIII]-Nomega-phospho-L-arginine + H2O -> [histone VIII]-L-arginine + phosphate; [histone V]-Nomega-phospho-L-arginine + H2O -> [histone V]-L-arginine + phosphate; [salmine]-Nomega-phospho-L-arginine + H2O -> [salmine]-L-arginine + phosphate
KM: 0.34 mM for phospho-L-arginine (pH 7.5, 30°C); 0.35 mM for [histone VIII]-Nomega-phospho-L-arginine (pH 7.5, 30°C); 0.42 mM for (Nomega-phospho-Arg-Gly-Glu)6 (pH 7.5, 30°C); 0.51 mM for [histone V]-Nomega-phospho-L-arginine (pH 7.5, 30°C); 0.79 mM for [salmine]-Nomega-phospho-L-arginine (pH 7.5, 30°C); 0.87 mM for [culpeine]-Nomega-phospho-L-arginine (pH 7.5, 30°C); 1.74 mM for (Nomega-phospho-Arg-Gly-Phe)6 (pH 7.5, 30°C); 1.87 mM for (N-omega-phospho Arg)n (pH 7.5, 30°C)
Localisation: cytosol
Source tissue: liver

Trentini, D.; Fuhrmann, J.; Mechtler, K.; Clausen, T. Chasing phosphoarginine proteins: Development of a selective enrichment method using a phosphatase trap (2014), Mol. Cell. Proteomics, 13, 1953-1964.
Organisms: Bacillus subtilis, Bacillus subtilis 168
Protein: ywlE (P39155) [Bacillus subtilis, Bacillus subtilis 168]
Variants: C9A (substrate-trapping mutant, retains binding affinity toward arginine-phosphorylated proteins but cannot hydrolyze the captured substrates. Mutant C9A stably binds to arginine-phosphorylated proteins) [Bacillus subtilis]
Application: analysis (development of a substrate-trapping mutant that retains binding affinity toward arginine-phosphorylated proteins but cannot hydrolyze the captured substrates. Mutant C9A stably binds to arginine-phosphorylated proteins. The substrate-trapping efficiency is improved by impeding the oligomerization of the phosphatase mutant. The engineered YwlE trap efficiently captures arginine-phosphorylated proteins from complex Bacillus subtilis ywlE- cell extracts, thus facilitating identification of phosphoarginine sites in the large pool of cellular protein modifications) [Bacillus subtilis]

Schmidt, A.; Trentini, D.B.; Spiess, S.; Fuhrmann, J.; Ammerer, G.; Mechtler, K.; Clausen, T. Quantitative phosphoproteomics reveals the role of protein arginine phosphorylation in the bacterial stress response (2014), Mol. Cell. Proteomics, 13, 537-550.
Organisms: Bacillus subtilis, Bacillus subtilis 168
Protein: ywlE (P39155) [Bacillus subtilis, Bacillus subtilis 168]
Function: physiological function (a mutant lacking the YwlE arginine phosphatase accumulates a strikingly large number of arginine phosphorylations i.e. 217 sites in 134 proteins, however only a minor fraction of these sites is increasingly modified during heat shock or oxidative stress. The main proteins accumulating comprise central factors of the stress response system including the CtsR and HrcA heat shock repressors, as well as major components of the protein quality control system such as the ClpCP protease and the GroEL chaperonine) [Bacillus subtilis]

Zhou, B.; Semanjski, M.; Orlovetskie, N.; Bhattacharya, S.; Alon, S.; Argaman, L.; Jarrous, N.; Zhang, Y.; Macek, B.; Sinai, L.; Ben-Yehuda, S. Arginine dephosphorylation propels spore germination in bacteria (2019), Proc. Natl. Acad. Sci. USA, 116, 14228-14237 .
Organisms: Bacillus subtilis, Bacillus subtilis PY79
Natural substrates and products: [chaperone Tig]-Nomega-phospho-L-arginine + H2O -> [chaperone Tig]-L-arginine + phosphate (during germination, the enzyme (YwlE) dephosphorylates an Arg site on the ribosome associated chaperone Tig, enabling its association with the ribosome to reestablish translation) [Bacillus subtilis, Bacillus subtilis PY79]; [sigma factor A]-Nomega-phospho-L-arginine + H2O -> [sigma factor A]-L-arginine + phosphate (Arg dephosphorylation of the housekeeping sigma factor A (SigA), mediated by the enzyme (YwlE), facilitates germination by activating the transcriptional machinery) [Bacillus subtilis, Bacillus subtilis PY79]
Substrates and products: [chaperone Tig]-Nomega-phospho-L-arginine + H2O -> [chaperone Tig]-L-arginine + phosphate [Bacillus subtilis, Bacillus subtilis PY79]; [sigma factor A]-Nomega-phospho-L-arginine + H2O -> [sigma factor A]-L-arginine + phosphate [Bacillus subtilis, Bacillus subtilis PY79]
Function: physiological function (during germination, the enzyme (YwlE) dephosphorylates an Arg site on the ribosome associated chaperone Tig, enabling its association with the ribosome to reestablish translation. Arg dephosphorylation of the housekeeping sigma factor A (SigA), mediated by the enzyme (YwlE), facilitates germination by activating the transcriptional machinery) [Bacillus subtilis]
Names used: YwlE [Bacillus subtilis]